Pathway figure: The proposed biosynthetic pathway for terpenophenolics in hop glandular trichomes
Paper: Noncatalytic chalcone isomerase-fold proteins in Humulus lupulus are auxiliary components in prenylated flavonoid biosynthesis. Zhaonan Ban, et al. Proc Natl Acad Sci U S A. 2018 May 29;115(22):E5223-E5232. PMC5984530, F1

Caption: The proposed biosynthetic pathway for terpenophenolics in hop glandular trichomes. The XN pathway, starting from phenylalanine, is boxed in blue. The possible R-groups in bitter acids are isobutyryl, isopropyl, and butan-2-yl groups. DD-acylphloroglucinols, di-dimethylallylated acylphloroglucinol; Iso-XN, isoxanthohumol; MEP pathway, plastid-localized methylerythritol phosphate pathway; OMT, O-methyltransferase; VPS, valerophenone synthase.
